MurR regulon
Staphylococcus epidermidis ATCC 12228, RegPrecise 3

Biological process: N-acetylmuramate utilization
Effector: N-acetylmuramate-6-phosphate
Regulator family: RpiR
Regulator locus tag: SE1891
Regulog: MurR - Staphylococcaceae
Regulator type: Transcription factor
Regulation mode: repressor
Size: 4 genes in 1 operons
Method: comparative genomics reconstruction; positions are relative to the first gene's start codon

Regulated operons:
- SA0184-murQ-murT-murR. Site: AATTGTAAACTTGTTGCAATA at -66 (score 5.3). Genes: SA0184 (SE1888): Outer surface protein of unknown function, N-acetylmuramate-related; murQ (SE1889): N-acetylmuramic acid 6-phosphate etherase (EC 4.2.-.-); murT (SE1890): predicted N-acetylmuramate PTS system, IIBC components; murR (SE1891): predicted N-acetylmuramate-6-phosphate-responsive transcriptional regulator, RpiR family.
